Malonyl-CoA biosynthesis in Trichodesmium erythraeum (strain IMS101)

Class: Lipid metabolism

Sub-pathway: malonyl-CoA from acetyl-CoA
Step 1 of 1: Acetyl-coenzyme A carboxylase carboxyl transferase subunit alpha, gene accA (Tery_0968), UniProt Q117H3, EC 2.1.3.15
  N(6)-carboxybiotinyl-L-lysyl-[protein] + acetyl-CoA = N(6)-biotinyl-L-lysyl-[protein] + malonyl-CoA [RHEA:54728]
  Location: Cytoplasm
  Evidence for the pathway: by sequence model
Step 1 of 1: Acetyl-coenzyme A carboxylase carboxyl transferase subunit beta, gene accD (Tery_2684), UniProt Q111F1, EC 2.1.3.15
  N(6)-carboxybiotinyl-L-lysyl-[protein] + acetyl-CoA = N(6)-biotinyl-L-lysyl-[protein] + malonyl-CoA [RHEA:54728]
  Cofactors: Zn(2+)
  Location: Cytoplasm
  Function: Component of the acetyl coenzyme A carboxylase (ACC) complex. Biotin carboxylase (BC) catalyzes the carboxylation of biotin on its carrier protein (BCCP) and then the CO(2) group is transferred by the transcarboxylase to acetyl-CoA to form malonyl-CoA.
  Evidence for the pathway: by sequence model
